Ligand: Apod
Organism: Mus musculus
Protein name: Apolipoprotein D

Receptors in cell-cell communication lists:
1. Lepr (Leptin receptor): listed by Baccin 2020, ConnectomeDB2025, LIANA mouse consensus, OmniPath ligrecextra, Skelly 2018; inferred from the human pair; secreted ligand; curators' verdict: correct; PMID 11344130
2. Leprot (Leptin receptor gene-related protein): listed by Cain 2020